a [protein with EGF-like domain]-3-O-[N-acteyl-beta-D-glucosaminyl-(1->3)-alpha-L-fucosyl]-(L-serine/L-threonine) (cpd45092) in ModelSEED biochemistry

formula C17H28N2O11R3, charge 1; SMILES *[NH2+][C@H](C(*)=O)C(*)O[C@@H]1O[C@@H](C)[C@@H](O)[C@@H](O[C@H]2O[C@H](CO)[C@@H](O)[C@H](O)[C@H]2NC(C)=O)[C@@H]1O

Synonyms: a [protein with EGF-like domain]-3-O-[beta-D-GlcNAc-(1->3)-alpha-L-Fuc]-(L-serine/L-threonine)

MetaCyc EGF-Domain-Protein-GlcNAC-beta13-Fuc-Ser-Thr

Formed in:
- UDP-N-acetylglucosamine + a [protein with EGF-like domain]-3-O-alpha-L-fucosy-(L-serine/L-threonine) <=> UDP + H+ + a [protein with EGF-like domain]-3-O-[N-acteyl-beta-D-glucosaminyl-(1->3)-alpha-L-fucosyl]-(L-serine/L-threonine) (rxn59953)
Consumed in:
- UDP-D-galactopyranose + a [protein with EGF-like domain]-3-O-[N-acteyl-beta-D-glucosaminyl-(1->3)-alpha-L-fucosyl]-(L-serine/L-threonine) <=> UDP + H+ + a [protein with EGF-like domain]-3-O-[beta-D-galactosyl-(1->4)-N-acteyl-beta-D-glucosaminyl-(1->3)-alpha-L-fucosyl]-(L-serine/L-threonine) (rxn59765)